Isomangiferin
KEGG compound C16979

Properties
* Formula: C19H18O11
* Exact mass: 422.0849
* Mol weight: 422.3396

Classification
* Lipids > PK  Polyketides > PK13 Aromatic polyketides > PK1306 Dibenzofurans, griseofulvins, dibenzopyrans and xanthones
* Glycosides > C-glycosides

Cross-references
* CAS: 24699-16-9
* PubChem: 96023465
* ChEBI: 80840
* KNApSAcK: C00041015
* NIKKAJI: J17.231F
